pseudomonate B (cpd34455) in ModelSEED biochemistry

formula C26H43O10, charge -1, mass 515.62; SMILES C/C(=C\C(=O)OCCCCCCCCC(=O)[O-])C[C@@H]1OC[C@](O)(CC2OC2[C@@H](C)[C@H](C)O)[C@@H](O)[C@H]1O; InChIKey JGKQAKOVZJHZTF-DLMPBFDCSA-M

Synonyms: pseudomonic acid B

MetaCyc CPD-21448

Formed in:
- H2O + MupW-Product + 9-Hydroxynonanoyl-ACP <=> H+ + 2 ACP + pseudomonate B (rxn48344)
Consumed in:
- ATP + ACP + pseudomonate B <=> PPi + AMP (rxn47656)